Reaction: cefalotin(1-) (MNXM16613) + H2O (WATER) = (7R)-7-aminocephalosporanate (MNXM4186) + thien-2-ylacetate (MNXM86969)
Mass and charge balanced.
Compounds:
- cefalotin(1-) (MNXM16613; chebi:50897), C16H15N2O6S2, charge -1, SMILES CC(=O)OCC1=C(C(=O)[O-])N2C(=O)[C@@H](NC(=O)CC3=CC=CS3)[C@H]2SC1
- H2O (WATER; mnx:WATER), H2O, charge 0, SMILES [H]O[H]
- (7R)-7-aminocephalosporanate (MNXM4186; chebi:58501), C10H12N2O5S, charge 0, SMILES CC(=O)OCC1=C(C(=O)[O-])N2C(=O)[C@@H]([NH3+])[C@H]2SC1
- thien-2-ylacetate (MNXM86969; chebi:32403), C6H5O2S, charge -1, SMILES O=C([O-])CC1=CC=CS1

The same reaction in each source database:
- SABIO-RK: H2O + Cephalothin = Thien-2-ylacetate + 7-Aminocephalosporanic acid

Names: penicillin amidase
EC numbers: 3.5.1.11 (penicillin amidase)
Source identifiers: SABIO-RK 10063
MetaNetX MNXR129406
